Target: hsa-let-7a
Organism: Homo sapiens
Identifier: MIMAT0000062

Regulation collected from pathway and interaction resources:
1. MYC (Myc proto-oncogene protein) represses transcription of hsa-let-7a [TransmiR; PMID 19211792, 21059911, 21903590]
2. CEBPA (CCAAT/enhancer-binding protein alpha) induces transcription of hsa-let-7a [TransmiR; PMID 21365266, 26962302]
3. LIN28A (Protein lin-28 homolog A) represses transcription of hsa-let-7a [TransmiR; PMID 20935637, 21045151]
4. AGO2 (Protein argonaute-2) induces transcription of hsa-let-7a [TransmiR; PMID 19064005]
5. AR (Androgen receptor) induces transcription of hsa-let-7a [TransmiR; PMID 24172884]
6. E2F1 (Transcription factor E2F1) induces transcription of hsa-let-7a [TransmiR; PMID 20404092]
7. E2F3 (Transcription factor E2F3) induces transcription of hsa-let-7a [TransmiR; PMID 20404092]
8. FLI1 (Friend leukemia integration 1 transcription factor) induces transcription of hsa-let-7a [TransmiR; PMID 21853155]
9. HIF1A (Hypoxia-inducible factor 1-alpha) induces transcription of hsa-let-7a [TransmiR; PMID 23426184]
10. HOXA10 (Homeobox protein Hox-A10) induces transcription of hsa-let-7a [TransmiR; PMID 24736844]
11. IL6 (Interleukin-6) induces transcription of hsa-let-7a [TransmiR; PMID 21352471]
12. LIN28B (Protein lin-28 homolog B) represses transcription of hsa-let-7a [TransmiR; PMID 21482675]
13. MITF (Microphthalmia-associated transcription factor) regulates transcription of hsa-let-7a [TransmiR; PMID 19056895]
14. NFKB1 (Nuclear factor NF-kappa-B p105 subunit) induces transcription of hsa-let-7a [TransmiR; PMID 22348059]
15. STAT1 (Signal transducer and activator of transcription 1-alpha/beta) induces transcription of hsa-let-7a [TransmiR; PMID 24655378]
16. TNF (Tumor necrosis factor) induces transcription of hsa-let-7a [TransmiR; PMID 26378151]
17. TRIM32 (E3 ubiquitin-protein ligase TRIM32) induces transcription of hsa-let-7a [TransmiR; PMID 19269368]
18. YY1 (Transcriptional repressor protein YY1) represses transcription of hsa-let-7a [TransmiR; PMID 23676502]